MNXR132352: reaction in the MetaNetX namespace

Reaction: N-[(R)-3-Hydroxybutyryl]-L-glutamyl-L-leucyl-D-leucyl-L-valyl-L-aspartyl-D-leucyl-L-leucyl-N-acetylcysteamine thioester (MNXM164933) + H2O (WATER) = N-[(R)-3-Hydroxybutyryl]-L-glutamyl-L-leucyl-D-leucyl-L-valyl-L-aspartyl-D-leucyl-L-leucine (MNXM168418) + N-acetylcysteamine (MNXM63546)
Not balanced or not checked.
EC numbers: 3.1.2

The same reaction in each source database:
- SABIO-RK 13808: H2O + N-[(R)-3-Hydroxybutyryl]-L-glutamyl-L-leucyl-D-leucyl-L-valyl-L-aspartyl-D-leucyl-L-leucyl-N-acetylcysteamine thioester = N-Acetylcysteamine + N-[(R)-3-Hydroxybutyryl]-L-glutamyl-L-leucyl-D-leucyl-L-valyl-L-aspartyl-D-leucyl-L-leucine
